Sftpd: innate immunity interactions
Curated in InnateDB. Organism: Mus musculus.

- NFATC3 physically associates with Sftpd (physical association; Sftpd DNA). electrophoretic mobility supershift assay, epithelial cell of lung, lung, PMID 15173172